Lysine degradation in Caenorhabditis elegans
Subsystem of Yilmaz2016 - Genome scale metabolic model - Caenorhabditis elegans (iCEL1273) (BioModels MODEL1604210000), a genome-scale metabolic model of Caenorhabditis elegans. It holds 6 reactions and 7 genes.

- 2-Oxoglutarate + H+ + L-Lysine + NADPH ⇌ H2O + NADP+ + L-Saccharopine in the mitochondria. N6-(L-1,3-Dicarboxypropyl)-L-lysine:NADP+ oxidoreductase (L-lysine-forming), encoded by aass-1 [R02D3.1].
- H2O + NAD+ + L-Saccharopine ⇌ L-2-Aminoadipate 6-semialdehyde + L-Glutamate + H+ + NADH in the mitochondria. N6-(L-1,3-Dicarboxypropyl)-L-lysine:NAD+ oxidoreductase, encoded by aass-1 [R02D3.1].
- L-2-Aminoadipate + 2-Oxoglutarate ⇌ 2-Oxoadipate + L-Glutamate in the mitochondria. L-2-aminoadipate:2-oxoglutarate aminotransferase, encoded by TBD.
- 2-Oxoadipate + CoA + NAD+ → CO2 + Glutaryl-CoA + NADH in the mitochondria. 2-Oxoadipate:lipoamde 2-oxidoreductase(decarboxylating and acceptor-succinylating); Glutaryl-CoA:dihydrolipoamide S-succinyltransferase; Enzyme N6-(dihydrolipoyl)lysine + NAD+ = Enzyme N6-(lipoyl)lysine + NADH + H+, encoded by (ogdh-1 and ogdh-2 [ZK836.2]) and dlst-1 and dld-1.
- L-2-Aminoadipate 6-semialdehyde + H2O + NAD+ → L-2-Aminoadipate + 2 H+ + NADH in the mitochondria. L-2-Aminoadipate-6-semialdehyde:NAD+ 6-oxidoreductase, encoded by alh-9.
- L-2-Aminoadipate 6-semialdehyde + H2O + NADP+ → L-2-Aminoadipate + 2 H+ + NADPH in the mitochondria. L-2-Aminoadipate-6-semialdehyde:NADP+ 6-oxidoreductase, encoded by alh-9.

Genes: aass-1, alh-9, ogdh-1, ogdh-2, dlst-1, dld-1, TBD